Regulator: GLS
Type: protein
Organism: Homo sapiens
Identifier: O94925
Protein name: Glutaminase kidney isoform, mitochondrial

Targets:
- GLS up-regulates the activity of Glutaminolysis (phenotype) (indirect). PMID 28053289
- GLS up-regulates the quantity of L-glutamate(1-) (small molecule) by chemical modification. PMID 22049910
- GLS down-regulates the quantity of L-glutamine zwitterion (small molecule) by chemical modification. PMID 22049910